adenosine-N(6)-methyl-propylthioether-N-pyridoxamine
organism not stated, Comparative Toxicogenomics Database, MeSH C072610

Adenosine-N(6)-methyl-propylthioether-N-pyridoxamine results in decreased activity of protein:
- TH (PMID 15765258)
